RHEA:30423: (+)-delta-selinene synthase

Enzyme classification: EC 4.2.3.76, (+)-delta-selinene synthase
Equation: (2E,6E)-farnesyl diphosphate = (+)-delta-selinene + diphosphate
Left side:
- (2E,6E)-farnesyl diphosphate [2-trans,6-trans-farnesyl diphosphate(3−)]: CHEBI:175763; formula C15H25O7P2, charge -3; SMILES CC(C)=CCC/C(C)=C/CC/C(C)=C/COP(=O)([O-])OP(=O)([O-])[O-]
Right side:
- (+)-delta-selinene [(+)-δ-selinene]: CHEBI:49279; formula C15H24, charge 0; SMILES CC1=C2C=C(C(C)C)CC[C@@]2(C)CCC1
- diphosphate [diphosphate(3−)]: CHEBI:33019; formula HO7P2, charge -3; SMILES O=P([O-])([O-])OP(=O)([O-])O
Reaction SMILES (left to right): CC(C)=CCC/C(C)=C/CC/C(C)=C/COP(=O)([O-])OP(=O)([O-])[O-]>>CC1=C2C=C(C(C)C)CC[C@@]2(C)CCC1.O=P([O-])([O-])OP(=O)([O-])O
Status: approved, chemically balanced.
Cross-references: MetaCyc RXN-8566; KEGG R09616
Specific form of: (2E,6E)-farnesyl diphosphate = delta-selinene + diphosphate (RHEA:25440)

Enzymes curated in Swiss-Prot (2 proteins, 2 organisms):
- Abies grandis (Grand fir) (Pinus grandis): ag4, Delta-selinene synthase (O64404; experimental; PMID:9442047)
- Picea sitchensis (Sitka spruce) (Pinus sitchensis): TPS-Sell, Delta-selinene-like synthase, chloroplastic (Q20HU6; by similarity)

Literature: PMID:12051690, PMID:9442047
